Zfp800 (MGI:MGI:1889334)
Organism: Mus musculus
Type: Gene Ontology causal activity model

Annotated activities:
- Zfp800 acts causally upstream of or within endocrine pancreas development [mutant phenotype: PMID 33653874]
- Zfp800 acts causally upstream of or within acinar cell differentiation [mutant phenotype: PMID 33653874]
- Zfp800 has no recorded molecular function [no data found: GO_REF:0000015]